# toxin YokI
KEGG ortholog K21489
Symbol: yokI
EC: 3.1.-.-

Functional classification:
KEGG Orthology (KO) > Brite Hierarchies > Protein families: signaling and cellular processes > Prokaryotic defense system
Prokaryotic defense system > Toxin-antitoxin system (TA system) > Type II TA system > YokI-YokJ

Genes in model organisms:
Bacillus subtilis subsp. subtilis 168: yokI

Cross-references:
COG: COG5444

References:
Holberger LE et al. A novel family of toxin/antitoxin proteins in Bacillus species. FEBS Lett 586:132-6 (2012) doi:10.1016/j.febslet.2011.12.020
